Relations of Homo sapiens CHST1 in HumanCyc, through Pathway Commons
The pairs below are inferred automatically from reactions and complexes. Any citations are for those, not for the pair itself.

CHST1 catalyses a step that follows the step catalysed by PAPSS1 [PMID 9405439, 9639683, 9668121, 10049591]; PAPSS2 [PMID 9405439, 9639683, 9668121, 10049591].
CHST1 catalyses a step that precedes the step catalysed by BPNT1 [PMID 9405439, 9639683, 10049591, 10224133]; BPNT2 [PMID 9405439, 9639683, 10049591, 21549350, 23479625].
CHST1 controls production of keratan sulfate [PMID 9405439, 9639683].